iECNA114_1301: siderophore biosynthesis
Organism: Escherichia coli NA114
1 reaction and 1 gene.
The model file names no subsystems; reactions are grouped by the subsystem or pathway that their identifiers have in BiGG, VMH, KEGG or MetaCyc, so a group may be only a fragment of its pathway.

1. Salicylate synthase (SALSYN), EC 4.2.99.21
   Isochorismate -> Pyruvate + Salicylate  (cytosol)
   Genes: ECNA114_2040